MNXR166101: reaction in the MetaNetX namespace

Reaction: oxidized [electron-transfer flavoprotein] (MNXM1090203) + glutaryl-CoA (MNXM1104451) = reduced [electron-transfer flavoprotein] (MNXM1090204) + (2E)-glutaconyl-CoA (MNXM725881)
Not balanced or not checked.
Compounds:
- oxidized [electron-transfer flavoprotein] (MNXM1090203; rheaG:10685)
- glutaryl-CoA (MNXM1104451; chebi:57378), C26H37N7O19P3S, charge -5, SMILES CC(C)(COP(=O)([O-])OP(=O)([O-])OC[C@H]1O[C@@H](N2C=NC3=C2N=CN=C3N)[C@H](O)[C@@H]1OP(=O)([O-])[O-])[C@@H](O)C(=O)NCCC(=O)NCCSC(=O)CCCC(=O)[O-]
- reduced [electron-transfer flavoprotein] (MNXM1090204; rheaG:10686)
- (2E)-glutaconyl-CoA (MNXM725881; chebi:57353), C26H35N7O19P3S, charge -5, SMILES CC(C)(COP(=O)([O-])OP(=O)([O-])OC[C@H]1O[C@@H](N2C=NC3=C2N=CN=C3N)[C@H](O)[C@@H]1OP(=O)([O-])[O-])[C@@H](O)C(=O)NCCC(=O)NCCSC(=O)/C=C/CC(=O)[O-]

The same reaction in each source database:
- Rhea 20589: glutaryl-CoA + oxidized [electron-transfer flavoprotein] + H(+) = (2E)-glutaconyl-CoA + reduced [electron-transfer flavoprotein]
